Kinetic measurements of one enzymatic reaction
Colletotrichum lindemuthianum: chitin deacetylase (EC 3.5.1.41), CDA (Q6DWK3). Source: Subsite structure of the endo-type chitin deacetylase from a deuteromycete, Colletotrichum lindemuthianum: an investigation using steady-state kinetic analysis and MS (PMID 12775215).
  forward direction; rate law Michaelis-Menten; recombinant; pH 8.5, 30 °C; kcat/Km(beta-1,4-Tetra-(N-acetyl-D-glucosamine)) 5.6e+04 ± 1.3e+04 M^-1 s^-1, concentration(beta-1,4-Tetra-(N-acetyl-D-glucosamine)) 1e-05 to 0.0005 M, Km(beta-1,4-Tetra-(N-acetyl-D-glucosamine)) 0.000125 ± 7e-06 M, concentration(unknown compound) 0.00088 mg/ml, kcat 7 ± 2 s^-1

Reaction: H2O + beta-1,4-Tetra-(N-acetyl-D-glucosamine) <-> Acetate + beta-1,4-Tri-(N-acetyl-D-glucosaminyl)-D-glucosamine (SABIO-RK)